Reposition of the fungicide ciclopirox for cancer treatment
Reposition of the fungicide ciclopirox for cancer treatment. Zhu Huang, et al. Recent Pat Anticancer Drug Discov. ;16(2):122-135. PMC9175535, F4

Ciclopirox inhibits mTORC1 pathway.

Text mining of the figure suggests these Homo sapiens genes: TSC2, TSC1, RHEB, MTOR, MLST8, BNIP3, EIF4E
Text mining of the figure suggests these Mus musculus genes: Tsc2, Tsc1, Rheb, Mtor, Mlst8, Bnip3, Eif4e
